RHEA:68284: hexanoyl-CoA + L-seryl-[protein] = O-hexanoyl-L-seryl-[protein] + CoA

Left side:
- hexanoyl-CoA [hexanoyl-CoA(4−)]: CHEBI:62620; formula C27H42N7O17P3S, charge -4; SMILES CCCCCC(=O)SCCNC(=O)CCNC(=O)[C@H](O)C(C)(C)COP(=O)([O-])OP(=O)([O-])OC[C@H]1O[C@@H](n2cnc3c(N)ncnc32)[C@H](O)[C@@H]1OP(=O)([O-])[O-]
- L-seryl-[protein]: GENERIC:9863; reactive part L-serine residue (CHEBI:29999)
Right side:
- O-hexanoyl-L-seryl-[protein]: GENERIC:17463; reactive part O-hexanoyl-L-serine residue (CHEBI:177289)
- CoA [coenzyme A(4−)]: CHEBI:57287; formula C21H32N7O16P3S, charge -4; SMILES CC(C)(COP(=O)([O-])OP(=O)([O-])OC[C@H]1O[C@@H](n2cnc3c(N)ncnc32)[C@H](O)[C@@H]1OP(=O)([O-])[O-])[C@@H](O)C(=O)NCCC(=O)NCCS
Reaction SMILES (left to right): CCCCCC(=O)SCCNC(=O)CCNC(=O)[C@H](O)C(C)(C)COP(=O)([O-])OP(=O)([O-])OC[C@H]1O[C@@H](N2C=NC3=C2N=CN=C3N)[C@H](O)[C@@H]1OP(=O)([O-])[O-].*N[C@@H](CO)C(*)=O>>*N[C@@H](COC(=O)CCCCC)C(*)=O.CC(C)(COP(=O)([O-])OP(=O)([O-])OC[C@H]1O[C@@H](N2C=NC3=C2N=CN=C3N)[C@H](O)[C@@H]1OP(=O)([O-])[O-])[C@@H](O)C(=O)NCCC(=O)NCCS
Status: approved, chemically balanced.
Gene Ontology function: GO:0016412 serine O-acyltransferase activity
Specific form of: L-seryl-[protein] + a fatty acyl-CoA = O-fatty acyl-L-seryl-[protein] + CoA (RHEA:68272)

Enzymes curated in Swiss-Prot (4 proteins, 4 organisms):
- Homo sapiens (Human): MBOAT4, Membrane-bound ghrelin O-acyltransferase MBOAT4 (Q96T53; physiological direction left-to-right; experimental; PMID:18443287)
- Mus musculus (Mouse): Mboat4, Membrane-bound ghrelin O-acyltransferase MBOAT4 (P0C7A3; physiological direction left-to-right; experimental; PMID:19501572)
- Danio rerio (Zebrafish) (Brachydanio rerio): mboat4, Membrane-bound ghrelin O-acyltransferase mboat4 (B1Q006; physiological direction left-to-right; by similarity)
- Rattus norvegicus (Rat): Mboat4, Membrane-bound ghrelin O-acyltransferase MBOAT4 (B1Q005; physiological direction left-to-right; by similarity)

Literature: PMID:18443287
